p38 MAPK-induced MDM2 degradation confers paclitaxel resistance through p53-mediated regulation of EGFR in human lung cancer cells
p38 MAPK-induced MDM2 degradation confers paclitaxel resistance through p53-mediated regulation of EGFR in human lung cancer cells. Shin-Hyung Park, et al. Oncotarget. 2016 Feb 16;7(7):8184-8199. PMC4884985, F6

Schematic diagram for the proposed model of the PTX resistance in NSCLC cells. Continuous exposure of cancer cells to PTX activates a stress-induced kinase p38 MAPK to develop PTX resistance. In chemo-naïve cells, p53 is generally degraded by its E3 ligase, MDM2, conferring the high sensitivity to PTX. However, the constitutively activated p38 MAPK in PTX-resistant cells induces the rapid degradation of MDM2 through the classical ubiquitin-proteasome pathway and the consequent stabilization of p53. The stabilized p53 translocates to the nucleus and regulates the expression of its target genes, including EGFR, which finally leads to the generation of acquired resistance to PTX.

Candidate Homo sapiens genes, from OCR of the figure and alias matching: AIMP2, CRK, MAPK14, MAPK1, GRAP2, AHSA1, POLDIP2, MAPK11, MAPK12, MAPK13, MDM2, TP53, TP63, TP73, EGFR
